rpl19 (ZFIN:ZDB-GENE-040426-2290)
GO-CAM causal activity model. Organism: Danio rerio.

Annotated activities:
- rpl19 acts causally upstream of or within hemopoiesis [mutant phenotype: PMID 24341334]